A compound

Properties
- Formula: C5H11O8P
- Exact mass: 230.0192
- Mol weight: 230.11

Reactions
- this compound <=> Glycerone phosphate + Glycolaldehyde (R01785, EC 4.1.2.19)
- ATP + L-Xylulose <=> ADP + this compound (R01902, EC 2.7.1.5)

Pathways
- Pentose and glucuronate interconversions (map00040)
- Metabolic pathways (map01100)

This compound is L-Xylulose 1-phosphate.
KEGG compound C06441

Cross-references
- PubChem: 8675
- ChEBI: 28566
- J-GLOBAL: J2.765.415K
